Candidate Homo sapiens genes, from OCR of the figure and alias matching: CAMKV, CA1, MAPT, DCTN2, CS
Candidate Mus musculus genes, from OCR of the figure and alias matching: Sva, Camkv, Mapt, 20S, Dctn2, Cs

Caption: Ingenuity pathway analysis identifies two highly enriched networks for the Tau-interacting proteins. These networks are the cell-to-cell signaling and interaction (A) and the neurological disease network (B). Tau and its interacting proteins are marked with red dots.
Paper: Co-immunoprecipitation with Tau Isoform-specific Antibodies Reveals Distinct Protein Interactions and Highlights a Putative Role for 2N Tau in Disease. Chang Liu, et al. J Biol Chem. 2016 Apr 8;291(15):8173-8188. PMC4825019, F5
Pathway figure: Ingenuity pathway analysis identifies two highly enriched networks for the Tau-interacting proteins
